A compound

Properties:
* Formula: C11H15N2O9P
* Exact mass: 350.0515
* Mol weight: 350.22

This compound is Clitidine 5'-phosphate.
KEGG compound C08429
Also called: 1,4-Dihydro-4-imino-1-(5-O-phosphono-beta-D-ribofuranosyl)-3-pyridinecarboxylic acid

Cross-references:
* CAS: 65411-71-4
* PubChem: 10624
* ChEBI: 3747
* KNApSAcK: C00001493
* NIKKAJI: J2.766.033I
